(3R,6Z,9Z,12Z,15Z,18Z,21Z)-3-Hydroxytetracosahexaenoyl-CoA
KEGG compound C16375
Also called: (6Z,9Z,12Z,15Z,18Z,21Z)-3-Hydroxytetracosa-6,9,12,15,18,21-hexaenoyl-CoA

Properties
Formula: C45H70N7O18P3S
Exact mass: 1121.3711
Mol weight: 1122.06

Reactions
(3R,6Z,9Z,12Z,15Z,18Z,21Z)-3-Hydroxytetracosahexaenoyl-CoA <=> (2E,6Z,9Z,12Z,15Z,18Z,21Z)-Tetracosaheptaenoyl-CoA + H2O (R07935, EC 4.2.1.119)
(3R,6Z,9Z,12Z,15Z,18Z,21Z)-3-Hydroxytetracosahexaenoyl-CoA + NAD+ <=> (6Z,9Z,12Z,15Z,18Z,21Z)-3-Oxotetracosahexaenoyl-CoA + NADH + H+ (R07936, EC 1.1.1.-)

Pathways
Fatty acid metabolism (map01212)

Modules
beta-Oxidation, peroxisome, VLCFA (M00861)

Classification
Lipids > FA  Fatty acyls > FA07 Fatty esters > FA0705 Fatty acyl CoAs

Cross-references
PubChem: 47205683
ChEBI: 65130
LIPIDMAPS: LMFA07050125
NIKKAJI: J2.802.539D
